Organism: Pseudomonas savastanoi pv. phaseolicola (strain 1448A / Race 6) (Pseudomonas syringae pv. phaseolicola (strain 1448A / Race 6))

Sub-pathway: L-leucine from 3-methyl-2-oxobutanoate
Step 1 of 4: 2-isopropylmalate synthase, gene leuA (PSPPH_1329), UniProt Q48LY5, EC 2.3.3.13
  3-methyl-2-oxobutanoate + acetyl-CoA + H2O = (2S)-2-isopropylmalate + CoA + H(+) [RHEA:21524]
  Cofactors: Mg(2+)
  Location: Cytoplasm
  Evidence for the pathway: by sequence model
Step 2 of 4: 3-isopropylmalate dehydratase large subunit, gene leuC (PSPPH_1952), UniProt Q48K99, EC 4.2.1.33
  (2R,3S)-3-isopropylmalate = (2S)-2-isopropylmalate [RHEA:32287]
  Cofactors: [4Fe-4S] cluster
  Function: Catalyzes the isomerization between 2-isopropylmalate and 3-isopropylmalate, via the formation of 2-isopropylmaleate.
  Evidence for the pathway: by sequence model
Step 2 of 4: 3-isopropylmalate dehydratase small subunit, gene leuD (PSPPH_1953), UniProt Q48K98, EC 4.2.1.33
  (2R,3S)-3-isopropylmalate = (2S)-2-isopropylmalate [RHEA:32287]
  Evidence for the pathway: by sequence model
Step 3 of 4: 3-isopropylmalate dehydrogenase, gene leuB (PSPPH_1954), UniProt Q48K97, EC 1.1.1.85
  (2R,3S)-3-isopropylmalate + NAD(+) = 4-methyl-2-oxopentanoate + CO2 + NADH [RHEA:32271]
  Cofactors: Mg(2+), Mn(2+)
  Location: Cytoplasm
  Evidence for the pathway: by sequence model

Pathway: L-leucine biosynthesis (amino-acid biosynthesis) in Pseudomonas savastanoi pv. phaseolicola (strain 1448A / Race 6) (Pseudomonas syringae pv. phaseolicola (strain 1448A / Race 6)).
